# Rho GTPase-activating protein 22/24/25
KEGG ortholog K20642
Symbol: ARHGAP22_24_25

Functional classification:
KEGG Orthology (KO) > Brite Hierarchies > Protein families: genetic information processing > Membrane trafficking
Membrane trafficking > Others > Rho GTPase associated proteins > Rho GTPase-activating proteins

Genes in model organisms:
Homo sapiens (human): ARHGAP22, ARHGAP24, ARHGAP25
Mus musculus (house mouse): Arhgap24, Arhgap25, Arhgap22
Rattus norvegicus (rat): Arhgap24, Arhgap22, Arhgap25
Danio rerio (zebrafish): arhgap24, arhgap22b, arhgap25, arhgap22a, si:ch211-247j9.1

Cross-references:
GO: 0005096

References:
Rowland AF et al. Identification of RhoGAP22 as an Akt-dependent regulator of cell motility in response to insulin. Mol Cell Biol 31:4789-800 (2011) doi:10.1128/MCB.05583-11
Katoh M and Katoh M. Identification and characterization of ARHGAP24 and ARHGAP25 genes in silico. Int J Mol Med 14:333-8 (2004) doi:10.3892/ijmm.14.2.333
